Infiltration, redistribution, and proliferation of regulatory T cells
Regulatory T cells in stroke inflammation: Therapeutic perspectives. Ziyi Sun, et al. Neural Regen Res. 2026 Jun;21(6). PMC13211801, F1

Infiltration, redistribution, and proliferation of regulatory T cells.Peripheral T cells infiltrate the brain during the acute phase of stroke primarily through the CCL5/CCR5 pathway, while the CCL20/CCR8 and CCL1/CCR6 pathways are implicated during the non-acute phase. Upon crossing the blood-brain barrier, peripheral T cells proliferate under the influence of IL-2 and IL-33. Created with BioRender.com. CCL1: C–C motif chemokine ligand 1; CCL5: C–C motif chemokine ligand 5; CCR5: C–C chemokine receptor 5; CCR6: C–C chemokine receptor 6; CCR8: C–C chemokine receptor 8; IL-2: interleukin 2; IL-33: interleukin 33; Treg: regulatory T cell

Text mining of the figure suggests these Homo sapiens genes: CCR5, CCL5, CCR8, CCR6, IL33, CCL20
